# mmu-miR-212-3p

Organism: Mus musculus
Source: miRTarBase
Content: experimentally tested microRNA to target interactions; genes are those of the organism named

Repressed targets with strong evidence (4):
- Foxo3 (forkhead box O3): qRT-PCR, Western blot; PMID 23011132
- Hmgb1 (high mobility group box 1): Luciferase reporter assay, qRT-PCR, Western blot (site UUGCUCAGGAAACUUGACUGUUU, UUGCUCAGGAAACUUGACAGAAU); PMID 27940320
- Mmp9 (matrix metallopeptidase 9): Luciferase reporter assay (site TTTGTCAGGTTGTTCTTTCCTGCC, TTCGAATGTTCTTTCCTGCC); PMID 21057503
- Pten (phosphatase and tensin homolog): Luciferase reporter assay, Western blotting, qRT-PCR; PMID 31781649

Weak evidence from HITS-CLIP, PMID 21258322 (7):
- Sco1 (SCO1 cytochrome c oxidase assembly protein)
- Stambp (STAM binding protein)
- Vmp1 (vacuole membrane protein 1)
- Tnfsf10 (tumor necrosis factor (ligand) superfamily, member 10)
- Ado (2-aminoethanethiol dioxygenase)
- Xrcc2 (X-ray repair complementing 2)
- Zyg11b (zyg-ll family member B, cell cycle regulator)

Weak evidence from HITS-CLIP, PMID 23142080 (1):
- Rgs7bp (regulator of G-protein signalling 7 binding protein)

Weak evidence from HITS-CLIP, PMID 23597149 (1):
- Rictor (RPTOR independent companion of MTOR, complex 2)

Weak evidence from HITS-CLIP, PMID 25083871 (7):
- Arrdc3 (arrestin domain containing 3)
- Cdc37l1 (cell division cycle 37-like 1)
- Cdh4 (cadherin 4)
- Elovl7 (ELOVL fatty acid elongase 7)
- Slc11a2 (solute carrier family 11 (proton-coupled divalent metal ion transporters), member 2)
- Usp54 (ubiquitin specific peptidase 54)
- Zfyve1 (zinc finger, FYVE domain containing 1)
